MNXR137517: fatty-acid-synthase---penta-methyl-hexacosanoic-acid

Reaction: (S)-methylmalonyl-CoA + tetra-methyl-lignoceric-acid + 2 NADPH = CO2 + 2 NADP(+) + Penta-methyl hexacosanoate + CoA + H2O
Not balanced or not checked.
Compounds:
- (S)-methylmalonyl-CoA (MNXM1107904; chebi:57327), C25H35N7O19P3S, charge -5, SMILES C[C@@H](C(=O)[O-])C(=O)SCCNC(=O)CCNC(=O)[C@H](O)C(C)(C)COP(=O)([O-])OP(=O)([O-])OC[C@H]1O[C@@H](N2C=NC3=C2N=CN=C3N)[C@H](O)[C@@H]1OP(=O)([O-])[O-]
- tetra-methyl-lignoceric-acid (MNXM12987; seedM:cpd16977)
- NADPH (MNXM738702; chebi:57783), C21H26N7O17P3, charge -4, SMILES NC(=O)C1=CN([C@@H]2O[C@H](COP(=O)([O-])OP(=O)([O-])OC[C@H]3O[C@@H](N4C=NC5=C4N=CN=C5N)[C@H](OP(=O)([O-])[O-])[C@@H]3O)[C@@H](O)[C@H]2O)C=CC1
- CO2 (MNXM13; chebi:16526), CO2, charge 0, SMILES O=C=O
- NADP(+) (MNXM5; chebi:58349), C21H25N7O17P3, charge -3, SMILES NC(=O)C1=CC=C[N+]([C@@H]2O[C@H](COP(=O)([O-])OP(=O)([O-])OC[C@H]3O[C@@H](N4C=NC5=C4N=CN=C5N)[C@H](OP(=O)([O-])[O-])[C@@H]3O)[C@@H](O)[C@H]2O)=C1
- Penta-methyl hexacosanoate (MNXM6374; biggM:pmhexc)
- CoA (MNXM727276; chebi:57287), C21H32N7O16P3S, charge -4, SMILES CC(C)(COP(=O)([O-])OP(=O)([O-])OC[C@H]1O[C@@H](N2C=NC3=C2N=CN=C3N)[C@H](O)[C@@H]1OP(=O)([O-])[O-])[C@@H](O)C(=O)NCCC(=O)NCCS
- H2O (WATER; mnx:WATER), H2O, charge 0, SMILES [H]O[H]

The same reaction in each source database:
- ModelSEED rxn13474 (fatty-acid-synthase---penta-methyl-hexacosanoic-acid; FASm2401): 2 NADPH + 3 H+ + D-methylmalonyl-CoA + tetra-methyl-lignoceric-acid = H2O + 2 NADP + CoA + CO2 + penta-methyl hexacosanoate
